One subsystem of iPC815, a genome-scale metabolic model of Yersinia pestis CO92: 10 reactions and 6 genes.

1. Murein D,D-carboxypeptidase (murein5p3p) (periplasm), EC 3.4.16.4
   H2O + Two linked disacharide pentapeptide and tripeptide murein units (uncrosslinked, middle of chain) -> D-Alanine + Two linked disacharide tetrapeptide and tripeptide murein units (uncrosslinked, middle of chain)  (periplasm)
   Genes: dacB or dacA

2. Murein polymerizing transglycosylase
   2 Undecaprenyl-diphospho-N-acetylmuramoyl-(N-acetylglucosamine)-L-ala-D-glu-meso-2,6-diaminopimeloyl-D-ala-D-ala [cytosol] -> 2 H+ [cytosol] + Two linked disacharide pentapeptide murein units (uncrosslinked, middle of chain) [periplasm] + 2 Undecaprenyl diphosphate [cytosol]
   Genes: mrcB or mrcA

3. Murein crosslinking transpeptidase 1A:(A2pm->D-ala) (periplasm)
   Two linked disacharide pentapeptide murein units (uncrosslinked, middle of chain) -> D-Alanine + Two disacharide linked murein units, pentapeptide crosslinked tetrapeptide (A2pm->D-ala) (middle of chain)  (periplasm)
   Genes: YPO_RS03735 or mrdA or mrcB or mrcA

4. Murein D,D-carboxypeptidase (murein5px4p) (periplasm), EC 3.4.16.4
   H2O + Two disacharide linked murein units, pentapeptide crosslinked tetrapeptide (A2pm->D-ala) (middle of chain) -> D-Alanine + Two disacharide linked murein units, tetrapeptide corsslinked tetrapeptide (A2pm->D-ala) (middle of chain)  (periplasm)
   Genes: dacB or dacA

5. Murein crosslinking transpeptidase 1B:(A2pm->A2pm) (periplasm)
   Two linked disacharide pentapeptide murein units (uncrosslinked, middle of chain) -> D-Alanyl-D-alanine + Two disacharide linked murein units, pentapeptide corsslinked tripeptide (A2pm->A2pm) (middle of chain)  (periplasm)
   Genes: mrcB or mrcA

6. Murein D,D-carboxypeptidase (murein5p5p) (periplasm), EC 3.4.16.4
   H2O + Two linked disacharide pentapeptide murein units (uncrosslinked, middle of chain) -> D-Alanine + Two linked disacharide pentapeptide and tetrapeptide murein units (uncrosslinked, middle of chain)  (periplasm)
   Genes: dacB or dacA

7. Murein D,D-carboxypeptidase (murein5p4p) (periplasm), EC 3.4.16.4
   H2O + Two linked disacharide pentapeptide and tetrapeptide murein units (uncrosslinked, middle of chain) -> D-Alanine + Two linked disacharide tetrapeptide murein units (uncrosslinked, middle of chain)  (periplasm)
   Genes: dacB or dacA

8. Murein polymerizing transglycosylase 2 (three linked units)
   Two linked disacharide pentapeptide murein units (uncrosslinked, middle of chain) [periplasm] + Undecaprenyl-diphospho-N-acetylmuramoyl-(N-acetylglucosamine)-L-ala-D-glu-meso-2,6-diaminopimeloyl-D-ala-D-ala [cytosol] -> H+ [cytosol] + Three linked disacharide pentapeptide murein units (uncrosslinked, middle of chain) [periplasm] + Undecaprenyl diphosphate [cytosol]
   Genes: mrcB or mrcA

9. Murein crosslinking transpeptidase 1A:(A2pm->D-ala) (periplasm)
   Three linked disacharide pentapeptide murein units (uncrosslinked, middle of chain) -> 2 D-Alanine + Three disacharide linked murein units (pentapeptide crosslinked tetrapeptide (A2pm->D-ala) tetrapeptide corsslinked tetrapeptide (A2pm->D-ala)) (middle of chain)  (periplasm)
   Genes: YPO_RS03735 or mrdA or mrcA or mrcB

10. Murein D,D-carboxypeptidase (murein5px4px4p) (periplasm), EC 3.4.16.4
   H2O + Three disacharide linked murein units (pentapeptide crosslinked tetrapeptide (A2pm->D-ala) tetrapeptide corsslinked tetrapeptide (A2pm->D-ala)) (middle of chain) -> D-Alanine + Three disacharide linked murein units (tetrapeptide crosslinked tetrapeptide (A2pm->D-ala) & tetrapeptide corsslinked tetrapeptide (A2pm->D-ala)) (middle of chain)  (periplasm)
   Genes: dacB or dacA

Genes: YPO_RS03735, mrdA, mrcB, mrcA, dacB, dacA

Subsystem: Murein Biosynthesis